SynGO synapse annotation of RHOA
GO-CAM causal activity model. Organism: Homo sapiens.
Rationale: Local activation GTPase shown with OE of mEGFP-tagged RHOA (FRET assay with Raichu probes). Fig.3: "Rich2 selectively regulates Rac1" Although not regulated by Rich2, presence of activated RhoA can be seen in the heads of dendritic spines. - Literal: "Conversely, the signals obtained with either pRAICHU-RhoA and pRAICHU-Cdc42 were unchanged by the modifications of Rich2 expression (Fig. 3, D and E).". Experimental description: - Species of over-expressed rac1, Cdc42, RhoA Raichu probes is not explicitly stated in the paper. Species traced back to Matsuda lab. Matsuda lab was contacted for species information ([e-mail address]; [e-mail address] , dd. 12/12/2017)

Annotated activities:
1. activity of RHOA [PMID 24352656]
   occurs in: postsynapse (part of glutamatergic synapse (part of hippocampal formation)) [PMID 24352656]

Gene products: RHOA